MNXR183465: narbomycin,NADPH:oxygen oxidoreductase (pikromycin-forming)

Reaction: neopikromycin (MNXM146298) + NADP(+) (MNXM5) + H2O (WATER) = H(+) (MNXM1) + O2 (MNXM735438) + NADPH (MNXM738702) + narbomycin (MNXM739111)
Mass and charge balanced.
Compounds:
- neopikromycin (MNXM146298; chebi:77350), C28H48NO8, charge 1, SMILES C[C@H]1C(=O)O[C@H]([C@@H](C)O)[C@H](C)/C=C/C(=O)[C@H](C)C[C@H](C)[C@H](O[C@@H]2O[C@H](C)C[C@H]([NH+](C)C)[C@H]2O)[C@@H](C)C1=O
- NADP(+) (MNXM5; chebi:58349), C21H25N7O17P3, charge -3, SMILES NC(=O)C1=CC=C[N+]([C@@H]2O[C@H](COP(=O)([O-])OP(=O)([O-])OC[C@H]3O[C@@H](N4C=NC5=C4N=CN=C5N)[C@H](OP(=O)([O-])[O-])[C@@H]3O)[C@@H](O)[C@H]2O)=C1
- H2O (WATER; mnx:WATER), H2O, charge 0, SMILES [H]O[H]
- H(+) (MNXM1; mnx:PROTON), H, charge 1, SMILES [H+]
- O2 (MNXM735438; chebi:15379), O2, charge 0, SMILES O=O
- NADPH (MNXM738702; chebi:57783), C21H26N7O17P3, charge -4, SMILES NC(=O)C1=CN([C@@H]2O[C@H](COP(=O)([O-])OP(=O)([O-])OC[C@H]3O[C@@H](N4C=NC5=C4N=CN=C5N)[C@H](OP(=O)([O-])[O-])[C@@H]3O)[C@@H](O)[C@H]2O)C=CC1
- narbomycin (MNXM739111; chebi:76801), C28H48NO7, charge 1, SMILES CC[C@H]1OC(=O)[C@H](C)C(=O)[C@H](C)[C@@H](O[C@@H]2O[C@H](C)C[C@H]([NH+](C)C)[C@H]2O)[C@@H](C)C[C@@H](C)C(=O)/C=C/[C@H]1C

The same reaction in each source database:
- ModelSEED rxn40374 (narbomycin,NADPH:oxygen oxidoreductase (pikromycin-forming)): NADPH + O2 + H+ + Narbomycin = H2O + NADP + Neopikromycin
